Receptor: GRIK1+GRIK4
Organism: Homo sapiens

Ligands in cell-cell communication lists:
- GLS+SLC17A6: listed by OmniPath ligrecextra; PMID 31776169, 32594024, 24155668
- GLS+SLC17A7: listed by OmniPath ligrecextra; PMID 31776169, 32594024, 24155668
- GLS+SLC17A8: listed by OmniPath ligrecextra; PMID 31776169, 32594024, 24155668
- GLS+SLC1A1: listed by OmniPath ligrecextra; PMID 31776169, 32594024, 24155668
- GLS+SLC1A2: listed by OmniPath ligrecextra; PMID 31776169, 32594024, 24155668
- GLS+SLC1A3: listed by OmniPath ligrecextra; PMID 31776169, 32594024, 24155668
- GLS+SLC1A6: listed by OmniPath ligrecextra; PMID 31776169, 32594024, 24155668
- GLS+SLC1A7: listed by OmniPath ligrecextra; PMID 31776169, 32594024, 24155668
- GLS2+SLC17A6: listed by OmniPath ligrecextra; PMID 31776169, 32594024, 24155668
- GLS2+SLC17A7: listed by OmniPath ligrecextra; PMID 31776169, 32594024, 24155668
- GLS2+SLC17A8: listed by OmniPath ligrecextra; PMID 31776169, 32594024, 24155668
- GLS2+SLC1A1: listed by OmniPath ligrecextra; PMID 31776169, 32594024, 24155668
- GLS2+SLC1A2: listed by OmniPath ligrecextra; PMID 31776169, 32594024, 24155668
- GLS2+SLC1A3: listed by OmniPath ligrecextra; PMID 31776169, 32594024, 24155668
- GLS2+SLC1A6: listed by OmniPath ligrecextra; PMID 31776169, 32594024, 24155668
- GLS2+SLC1A7: listed by OmniPath ligrecextra; PMID 31776169, 32594024, 24155668
- Glutamate (made or released through SLC17A6+GLS): listed by CellPhoneDB v5; Signaling by Glutamate; ligand-receptor
- Glutamate (made or released through SLC17A6+GLS2): listed by CellPhoneDB v5; Signaling by Glutamate; ligand-receptor
- Glutamate (made or released through SLC17A7+GLS): listed by CellPhoneDB v5; Signaling by Glutamate; ligand-receptor
- Glutamate (made or released through SLC17A7+GLS2): listed by CellPhoneDB v5; Signaling by Glutamate; ligand-receptor
- Glutamate (made or released through SLC17A8+GLS): listed by CellPhoneDB v5; Signaling by Glutamate; ligand-receptor
- Glutamate (made or released through SLC17A8+GLS2): listed by CellPhoneDB v5; Signaling by Glutamate; ligand-receptor
- Glutamate (made or released through SLC1A1+GLS): listed by CellPhoneDB v5; Signaling by Glutamate; ligand-receptor
- Glutamate (made or released through SLC1A1+GLS2): listed by CellPhoneDB v5; Signaling by Glutamate; ligand-receptor
- Glutamate (made or released through SLC1A2+GLS): listed by CellPhoneDB v5; Signaling by Glutamate; ligand-receptor
- Glutamate (made or released through SLC1A2+GLS2): listed by CellPhoneDB v5; Signaling by Glutamate; ligand-receptor
- Glutamate (made or released through SLC1A3+GLS): listed by CellPhoneDB v5; Signaling by Glutamate; ligand-receptor
- Glutamate (made or released through SLC1A3+GLS2): listed by CellPhoneDB v5; Signaling by Glutamate; ligand-receptor
- Glutamate (made or released through SLC1A6+GLS): listed by CellPhoneDB v5; Signaling by Glutamate; ligand-receptor
- Glutamate (made or released through SLC1A6+GLS2): listed by CellPhoneDB v5; Signaling by Glutamate; ligand-receptor
- Glutamate (made or released through SLC1A7+GLS): listed by CellPhoneDB v5; Signaling by Glutamate; ligand-receptor
- Glutamate (made or released through SLC1A7+GLS2): listed by CellPhoneDB v5; Signaling by Glutamate; ligand-receptor
- SLC17A6+GLS: listed by CellChatDB v2; Glutamate signalling; non-protein signaling; PMID 24155668, 31776169, 32594024
- SLC17A6+GLS2: listed by CellChatDB v2; Glutamate signalling; non-protein signaling; PMID 24155668, 31776169, 32594024
- SLC17A7+GLS: listed by CellChatDB v2; Glutamate signalling; non-protein signaling; PMID 24155668, 31776169, 32594024
- SLC17A7+GLS2: listed by CellChatDB v2; Glutamate signalling; non-protein signaling; PMID 24155668, 31776169, 32594024
- SLC17A8+GLS: listed by CellChatDB v2; Glutamate signalling; non-protein signaling; PMID 24155668, 31776169, 32594024
- SLC17A8+GLS2: listed by CellChatDB v2; Glutamate signalling; non-protein signaling; PMID 24155668, 31776169, 32594024
- SLC1A1+GLS: listed by CellChatDB v2; Glutamate signalling; non-protein signaling; PMID 24155668, 31776169, 32594024
- SLC1A1+GLS2: listed by CellChatDB v2; Glutamate signalling; non-protein signaling; PMID 24155668, 31776169, 32594024
- SLC1A2+GLS: listed by CellChatDB v2; Glutamate signalling; non-protein signaling; PMID 24155668, 31776169, 32594024
- SLC1A2+GLS2: listed by CellChatDB v2; Glutamate signalling; non-protein signaling; PMID 24155668, 31776169, 32594024
- SLC1A3+GLS: listed by CellChatDB v2; Glutamate signalling; non-protein signaling; PMID 24155668, 31776169, 32594024
- SLC1A3+GLS2: listed by CellChatDB v2; Glutamate signalling; non-protein signaling; PMID 24155668, 31776169, 32594024
- SLC1A6+GLS: listed by CellChatDB v2; Glutamate signalling; non-protein signaling; PMID 24155668, 31776169, 32594024
- SLC1A6+GLS2: listed by CellChatDB v2; Glutamate signalling; non-protein signaling; PMID 24155668, 31776169, 32594024
- SLC1A7+GLS: listed by CellChatDB v2; Glutamate signalling; non-protein signaling; PMID 24155668, 31776169, 32594024
- SLC1A7+GLS2: listed by CellChatDB v2; Glutamate signalling; non-protein signaling; PMID 24155668, 31776169, 32594024